Ligand: O19441
Organism: Mus musculus

Receptors in cell-cell communication lists:
A0A171EBK7: listed by OmniPath ligrecextra; PMID 35922511
Cd8a (T-cell surface glycoprotein CD8 alpha chain): listed by OmniPath ligrecextra; stimulation
Cd8b (T-cell surface glycoprotein CD8 beta chain): listed by OmniPath ligrecextra; stimulation
Pirb (Paired immunoglobulin-like receptor B): listed by OmniPath ligrecextra; PMID 11169396, 24018270
Q673W2: listed by OmniPath ligrecextra; stimulation; PMID 27455421, 24018270, 28484462, 27649529
Q673W4: listed by OmniPath ligrecextra; stimulation; PMID 27455421, 24018270, 28484462, 27649529